Data on one enzyme class from the literature (BRENDA) (part 6 of 6)
Reaction: ATP + L-lysine + tRNALys = AMP + diphosphate + L-lysyl-tRNALys

Khan, S.; Sharma, A.; Belrhali, H.; Yogavel, M.; Sharma, A. Structural basis of malaria parasite lysyl-tRNA synthetase inhibition by cladosporin (2014), J. Struct. Funct. Genomics, 15, 63-71 .
Organisms: Plasmodium falciparum
Inhibitors (-): cladosporin (has the ability to mimic the natural substrate adenosine and thereby colonize the PfKRS active site, binding structure analysis, overview. Plasmodium falciparum lysyl-tRNA synthetase (PfKRS) as the cellular target for cladosporin activity. Structural basis of inhibition by cladosporin, overview. The isocoumarin moiety of cladosporin stacks between Ph342 and Arg559 in PfKRS. In addition, His338 provides edge-toface interaction with hydroxybenzene ring of isocoumarin moiety. The THP ring points towards L-Lys binding pocket and its methyl group faces Ser344)
Crystal structure: purified enzyme PfKRS in complex with lysine and cladosporin, hanging drop vapour diffusion method, mixing of 0.001 ml of highly pure enzyme in 50 mM Tris-HCl, pH 8.0, 200 mM NaCl, 10 mM 2-mercaptoethanol, 0.5 mM cladosporin, and 2 mM L-lysine, with 0.001 ml of crstallization solution containing 0.1 M Bis-Tris, pH 6.5, 2% v/v Tascimate, pH 6.0, 20% w/v PEG 3350, 20°C, 10 days, X-ray diffraction structure determination and analysis at 2.7 A resolution, molecular homology modeling using the human enzyme structure as template
Application: pharmacology (Plasmodium falciparum lysyl-tRNA synthetase (PfKRS) as the cellular target for cladosporin activity. Targeting parasitic aminoacyl-tRNA synthetases (aaRSs) can provide an additional component in the present multi-drug cocktail therapy against malaria)

Singh, I.; Yadav, A.R.; Mohanty, K.K.; Katoch, K.; Sharma, P.; Mishra, B.; Bisht, D.; Gupta, U.D.; Sengupta, U. Molecular mimicry between Mycobacterium leprae proteins (50S ribosomal protein L2 and lysyl-tRNA synthetase) and myelin basic protein a possible mechanism of nerve damage in leprosy (2015), Microbes Infect., 17, 247-257 .
Organisms: Mycobacterium leprae
Function: similarity between the predicted B cell epitopes of 20 kDa microtubule-stabilizing protein of Bos taurus, MBP (MBP98-104), and 50S ribosomal protein L2 or lysyl-tRNA synthetase of Mycobacterium leprae. Two B cell epitopes of MBP98-104 with 50S ribosomal protein L2226-237 and MBP127-131 and MBP55-60 with 50S ribosomal protein L2 of Mycobacterium leprae41-46 are mimicking epitopes. While, 2 B cell epitopes of MBP85-98 with lysyl tRNA synthetase388-401 and MBP99-104 with lysyl tRNA synthetase472-477 are mimicking with each other; physiological function (four B cell epitopes of myelin A1 and Mycobacterium leprae proteins, 50S ribosomal L2 and lysyl tRNA synthetase are cross-reactive. Further, Mycobacterium leprae sonicated antigen hyperimmunization is responsible for induction of autoantibody response in mice. Role of molecular mimicry in nerve damage in leprosy)

Nam, S.H.; Kim, D.; Lee, M.S.; Lee, D.; Kwak, T.K.; Kang, M.; Ryu, J.; Kim, H.J.; Song, H.E.; Choi, J.; Lee, G.H.; Kim, S.Y.; Park, S.H.; Kim, D.G.; Kwon, N.H.; Kim, T.Y.; Thiery, J.P.; Kim, S.; Lee, J.W. Noncanonical roles of membranous lysyl-tRNA synthetase in transducing cell-substrate signaling for invasive dissemination of colon cancer spheroids in 3D collagen I gels (2015), Oncotarget, 6, 21655-21674 .
Organisms: Homo sapiens
Inhibitors (-): the complex formation among KRS, p67LR, and integrins alpha6 and beta1 upon cell adhesion can be disrupted by YH16899 treatment. SW620 cells with inhibitors U1026 or YH16899 blocks dissemination. Blockade of dissemination of KRS-suppressed cells is relieved by ERK1/2 and/or paxillin expression
Function: malfunction (KRS-suppressed HCT-116 cells show increased mesenchymal markers and decreased epithelial markers 24 h after embedding of colon cancer spheroids in 3D collagen I gels. KRS-positive cells are sensitive to laminin treatment for p67LR stabilization, KRS-suppressed cells are insensitive to the laminin treatment. KRS-expressing parental cells show disseminative margins that are positive for E-cadherin expression, whereas KRS-suppressed cells show neither. Specific effect of KRS suppression on paxillin. KRS suppression decreases the phosphorylations of vinculin Tyr822 and tensin2 Tyr483, but not of talin Ser425. KRS-suppression decreases ERK1/2 phosphorylation, ERK1/2 phosphorylation is increased by KRS overexpression. Treating SW620 cells with inhibitors U1026 or YH16899 blocks dissemination); noncanonical roles of membranous lysyl-tRNA synthetase in transducing cell-substrate signaling for invasive dissemination of colon cancer spheroids in 3D collagen I gels; physiological function (KRS at the plasma membrane is important for cancer metastasis, canonical roles of cytosolic KRS in protein translation. KRS and its downstream effectors promote the metastatic migration. Complex formation among KRS, p67LR, and integrins alpha6 and beta1 upon cell adhesion, KRS/p67LR/integrin alpha6beta1 linkage correlates for ERK1/2 activation, KRS-dependent ERK1/2 activation. KRS has prometastatic roles at the invasive margins of KRS-/+ mouse breast tumor and human colon tumor tissues)
Expression: the complex formation among KRS, p67LR, and integrins alpha6 and beta1 upon cell adhesion can be disrupted by YH16899 treatment. SW620 cells with inhibitors U1026 or YH16899 blocks dissemination. Blockade of dissemination of KRS-suppressed cells is relieved by ERK1/2 and/or paxillin expression
Localisation: cytosol; plasma membrane
Source tissue: colon cancer cell; HCT-116 cell; SW-620 cell

Boulos, S.; Park, M.C.; Zeibak, M.; Foo, S.Y.; Jeon, Y.K.; Kim, Y.T.; Motzik, A.; Tshori, S.; Hamburger, T.; Kim, S.; Nechushtan, H.; Razin, E. Serine 207 phosphorylated lysyl-tRNA synthetase predicts disease-free survival of non-small-cell lung carcinoma (2017), Oncotarget, 8, 65186-65198 .
Organisms: Homo sapiens
Activators (+): epidermal growth factor receptor (activation of LysRS by epidermal growth factor receptor (EGFR))
Function: metabolism (LysRS enzyme phosphorylation on residue Ser207 is correlated to activity of epidermal growth factor receptor and level of lymph node metastases, e.g. in lung cancer, overview. The MAPK-ERK pathway leads to the phosphorylation of LysRS and its release from the MSC in activated mast cells. Lysyl-tRNA synthetase phosphorylated on Ser207 (P-s207 LysRS) is released from the cytoplasmic multi-tRNA synthetase complex (MSC) into the nucleus, where it activates the microphthalmia-associated transcription factor (MITF) in stimulated cultured mast cells and cardiomyocytes. This specific phosphorylation results in LysRS losing its ability to acetylate tRNA but enhances its production of the second messenger diadenosine tetraphosphate (Ap4A). Ap4A has been shown to bind to the tumor suppressor Hint-1, releasing its inhibition on MITF. Patients with EGFR mutations without lymph node metastases have a higher nuclear expression of Ser207 phosphorylated LysRS (50%) as compared to patients with lymph node metastases (27.8%)); the enzyme is organized in a multi-synthetase complex (MSC)
Localisation: cytoplasm; nucleus
Source tissue: A-549 cell; cardiomyocyte; HCC-827 cell; mast cell; LysRS is ubiquitously found in tissues; non-small cell lung carcinoma cell (significantly higher staining levels of phosphos207-LysRS are observed in both the cytoplasm and the nuclei of cancerous tissues compared to healthy tissues)
Post-translational modification: phosphoprotein (the MAPK-ERK pathway leads to the phosphorylation of LysRS on Ser207 and its release from the MSC in activated mast cells. Phosphorylation of Ser207 can be inhibited by U0126 treatment)
Subunits: the enzyme is organized in a multi-synthetase complex (MSC)
Application: diagnostics (LysRS s207 phosphorylation plays a role as a prognostic factor in lung cancer after primary surgery)

Ravishankar, S.; Ambady, A.; Swetha, R.G.; Anbarasu, A.; Ramaiah, S.; Sambandamurthy, V.K. Essentiality assessment of cysteinyl and lysyl-tRNA synthetases of Mycobacterium smegmatis (2016), PLoS ONE, 11, e0147188 .
Organisms: Mycolicibacterium smegmatis, Mycolicibacterium smegmatis mc2155 / ATCC 700084
Natural substrates and products: ATP + L-lysine + tRNALys -> AMP + diphosphate + L-lysyl-tRNALys [Mycolicibacterium smegmatis, Mycolicibacterium smegmatis mc2155 / ATCC 700084]
Cofactors: ATP [Mycolicibacterium smegmatis]
Metals and ions: Mg2+ (required) [Mycolicibacterium smegmatis]
Function: evolution (multiple genes encode for aminoacyl-tRNA synthetases from Mycobacterium smegmatis, e.g. glutamyl (GluRS), cysteinyl (CysRS), prolyl (ProRS) and lysyl (LysRS) tRNA synthetases. Conditional expression strains of lysyl-tRNA synthetases generated in Mycobacterium smegmatis reveals that the canonical aminoacyl-tRNA synthetase are essential, while the additional ones are not essential for the growth of Mycobacterium smegmatis. The lysyl-tRNA synthetase of Mycobacterium smegmatis belongs to the class II amino acid tRNA synthetases) [Mycolicibacterium smegmatis]; physiological function (canonical LysRS and CysRS are essential for growth of Mycobacterium smegmatis) [Mycolicibacterium smegmatis]; physiological function (Essentiality of lysyl and cysteinyl-tRNA synthetases of Mycobacterium smegmatis) [Mycolicibacterium smegmatis]
Localisation: membrane (transmembrane segment analysis of lysyl-tRNA synthetase) [Mycolicibacterium smegmatis]
Variants: generation of conditional expression strains, conditional expression plasmids are electroporated into Mycobacterium smegmatis strain mc2155, analysis of inducer dependency of conditional expression strains, overview [Mycolicibacterium smegmatis]; generation of conditional expression strains, conditional expression plasmids are electroporated intoMycobacterium smegmatis strain mc2155, analysis of inducer dependency of conditional expression strains, overview [Mycolicibacterium smegmatis]
Cloning: gene lysS, DNA and amino acid sequence determination and analysis, sequence comparisons, recombinant expression in conditional expression strains of Mycobacterium smegmatis strain mc2155 [Mycolicibacterium smegmatis]; gene lysS2, DNA and amino acid sequence determination and analysis, sequence comparisons, recombinant expression in conditional expression strains of Mycobacterium smegmatis [Mycolicibacterium smegmatis]
Application: drug development (aminoacyl-tRNA synthetases are attractive targets for the discovery of antibacterial agents) [Mycolicibacterium smegmatis]

Enzyme: EC 6.1.1.6: lysine-tRNA ligase.
Khan 2014, Protein: Q8IDJ8
Khan 2014, Names used: Lysyl-tRNA synthetase; PF3D7_1350100; PfKRS
Singh 2015, Protein: bacilli derived from Armadillo liver
Singh 2015, Names used: lysyl tRNA synthetase; Lysyl-tRNA synthetase
Nam 2015, Protein: KARS1 (Q15046)
Nam 2015, Names used: KRS; Lysyl-tRNA synthetase
Boulos 2017, Protein: KARS1 (Q15046)
Boulos 2017, Names used: KARS; LysRS; Lysyl-tRNA synthetase
Ravishankar 2016, Protein: lysX (A0QYV1), lysS (A0R577) (lysX (A0QYV1): gene lysX or lysS2; lysS (A0R577): gene lysS) [Mycolicibacterium smegmatis, Mycolicibacterium smegmatis mc2155 / ATCC 700084]
Ravishankar 2016, Names used: LysRS [Mycolicibacterium smegmatis]; lysS [Mycolicibacterium smegmatis]; lysS2 [Mycolicibacterium smegmatis]; LysX [Mycolicibacterium smegmatis]; LysX (UniProt) [Mycolicibacterium smegmatis]; Lysyl-tRNA synthetase [Mycolicibacterium smegmatis]; lysylphosphatidylglycerol biosynthesis bifunctional protein (UniProt) [Mycolicibacterium smegmatis]; MSMEG_3796 [Mycolicibacterium smegmatis]; MSMEG_6094 [Mycolicibacterium smegmatis]; MSMEI_3707 [Mycolicibacterium smegmatis]